MNXR181692: aldehyde dehydrogenase [NAD(P)+]

Reaction: NADH + eicosanoate = isopimara-7,15-dienal + NAD(+) + H2O
Not balanced or not checked.
Compounds:
- NADH (MNXM10; chebi:57945), C21H27N7O14P2, charge -2, SMILES NC(=O)C1=CN([C@@H]2O[C@H](COP(=O)([O-])OP(=O)([O-])OC[C@H]3O[C@@H](N4C=NC5=C4N=CN=C5N)[C@H](O)[C@@H]3O)[C@@H](O)[C@H]2O)C=CC1
- eicosanoate (MNXM2976; chebi:32360), C20H39O2, charge -1, SMILES CCCCCCCCCCCCCCCCCCCC(=O)[O-]
- isopimara-7,15-dienal (MNXM734844; chebi:52485), C20H30O, charge 0, SMILES C=C[C@@]1(C)CC[C@H]2C(=CC[C@@H]3[C@]2(C)CCC[C@@]3(C)C=O)C1
- NAD(+) (MNXM8; chebi:57540), C21H26N7O14P2, charge -1, SMILES NC(=O)C1=CC=C[N+]([C@@H]2O[C@H](COP(=O)([O-])OP(=O)([O-])OC[C@H]3O[C@@H](N4C=NC5=C4N=CN=C5N)[C@H](O)[C@@H]3O)[C@@H](O)[C@H]2O)=C1
- H2O (WATER; mnx:WATER), H2O, charge 0, SMILES [H]O[H]
EC numbers: 1.2.1.5 (aldehyde dehydrogenase [NAD(P)(+)])

The same reaction in each source database:
- ModelSEED rxn36374 (aldehyde dehydrogenase [NAD(P)+]; ALDEHYDE-DEHYDROGENASE-NADORNOP+-RXN.c.metaexp.ARACHIDIC_ACID_CPD-8728_NAD_NADH; ALDH; aldehyde:NAD(P)+ oxidoreductase): H2O + NAD + 8 H+ + Isopimaradienal = NADH + Arachidic acid
